Glucaric Acid
Mus musculus, Comparative Toxicogenomics Database, MeSH D005937

Interactions in context:
- Glucaric Acid affects the reaction [9,10-Dimethyl-1,2-benzanthracene results in increased expression of AGO2 mRNA] (PMID 24792773)
- Glucaric Acid affects the reaction [9,10-Dimethyl-1,2-benzanthracene results in increased expression of AGO2 protein] (PMID 24792773)
- [Butyric Acid co-treated with Niacinamide co-treated with Glucaric Acid] inhibits the reaction [9,10-Dimethyl-1,2-benzanthracene results in decreased expression of APAF1 mRNA] (PMID 25478867)
- [Butyric Acid co-treated with Niacinamide co-treated with Glucaric Acid] inhibits the reaction [9,10-Dimethyl-1,2-benzanthracene results in decreased expression of APAF1 protein] (PMID 25478867)
- Glucaric Acid inhibits the reaction [9,10-Dimethyl-1,2-benzanthracene results in decreased expression of APAF1 mRNA] (PMID 25478867)
- Glucaric Acid inhibits the reaction [9,10-Dimethyl-1,2-benzanthracene results in decreased expression of APAF1 protein] (PMID 25478867)
- [Butyric Acid co-treated with Niacinamide co-treated with Glucaric Acid] inhibits the reaction [9,10-Dimethyl-1,2-benzanthracene results in decreased expression of BAX mRNA] (PMID 25478867)
- [Butyric Acid co-treated with Niacinamide co-treated with Glucaric Acid] inhibits the reaction [9,10-Dimethyl-1,2-benzanthracene results in decreased expression of BAX protein] (PMID 25478867)
- Glucaric Acid inhibits the reaction [9,10-Dimethyl-1,2-benzanthracene results in decreased expression of BAX mRNA] (PMID 25478867)
- Glucaric Acid inhibits the reaction [9,10-Dimethyl-1,2-benzanthracene results in decreased expression of BAX protein] (PMID 25478867)
- [Butyric Acid co-treated with Niacinamide co-treated with Glucaric Acid] inhibits the reaction [9,10-Dimethyl-1,2-benzanthracene results in increased expression of BCL2 mRNA] (PMID 25478867)
- [Butyric Acid co-treated with Niacinamide co-treated with Glucaric Acid] inhibits the reaction [9,10-Dimethyl-1,2-benzanthracene results in increased expression of BCL2 protein] (PMID 25478867)
- Glucaric Acid inhibits the reaction [9,10-Dimethyl-1,2-benzanthracene results in increased expression of BCL2 mRNA] (PMID 25478867)
- Glucaric Acid inhibits the reaction [9,10-Dimethyl-1,2-benzanthracene results in increased expression of BCL2 protein] (PMID 25478867)
- Glucaric Acid inhibits the reaction [9,10-Dimethyl-1,2-benzanthracene results in increased expression of BMI1 mRNA] (PMID 24792773)
- Glucaric Acid inhibits the reaction [9,10-Dimethyl-1,2-benzanthracene results in increased expression of BMI1 protein] (PMID 24792773)
- [Butyric Acid co-treated with Niacinamide co-treated with Glucaric Acid] inhibits the reaction [9,10-Dimethyl-1,2-benzanthracene results in decreased activity of CASP3 protein] (PMID 25478867)
- [Butyric Acid co-treated with Niacinamide co-treated with Glucaric Acid] inhibits the reaction [9,10-Dimethyl-1,2-benzanthracene results in decreased expression of CASP3 mRNA] (PMID 25478867)
- [Butyric Acid co-treated with Niacinamide co-treated with Glucaric Acid] inhibits the reaction [9,10-Dimethyl-1,2-benzanthracene results in decreased expression of CASP3 protein] (PMID 25478867)
- Glucaric Acid inhibits the reaction [9,10-Dimethyl-1,2-benzanthracene results in decreased activity of CASP3 protein] (PMID 25478867)
- Glucaric Acid inhibits the reaction [9,10-Dimethyl-1,2-benzanthracene results in decreased expression of CASP3 mRNA] (PMID 25478867)
- Glucaric Acid inhibits the reaction [9,10-Dimethyl-1,2-benzanthracene results in decreased expression of CASP3 protein] (PMID 25478867)
- [Butyric Acid co-treated with Niacinamide co-treated with Glucaric Acid] inhibits the reaction [9,10-Dimethyl-1,2-benzanthracene results in decreased activity of CASP9 protein] (PMID 25478867)
- [Butyric Acid co-treated with Niacinamide co-treated with Glucaric Acid] inhibits the reaction [9,10-Dimethyl-1,2-benzanthracene results in decreased expression of CASP9 mRNA] (PMID 25478867)
- [Butyric Acid co-treated with Niacinamide co-treated with Glucaric Acid] inhibits the reaction [9,10-Dimethyl-1,2-benzanthracene results in decreased expression of CASP9 protein] (PMID 25478867)
- Glucaric Acid inhibits the reaction [9,10-Dimethyl-1,2-benzanthracene results in decreased activity of CASP9 protein] (PMID 25478867)
- Glucaric Acid inhibits the reaction [9,10-Dimethyl-1,2-benzanthracene results in decreased expression of CASP9 mRNA] (PMID 25478867)
- Glucaric Acid inhibits the reaction [9,10-Dimethyl-1,2-benzanthracene results in decreased expression of CASP9 protein] (PMID 25478867)
- [Butyric Acid co-treated with Niacinamide co-treated with Glucaric Acid] inhibits the reaction [9,10-Dimethyl-1,2-benzanthracene results in decreased expression of CDKN1A mRNA] (PMID 25478867)
- [Butyric Acid co-treated with Niacinamide co-treated with Glucaric Acid] inhibits the reaction [9,10-Dimethyl-1,2-benzanthracene results in decreased expression of CDKN1A protein] (PMID 25478867)
- Glucaric Acid inhibits the reaction [9,10-Dimethyl-1,2-benzanthracene results in decreased expression of CDKN1A mRNA] (PMID 25478867)
- Glucaric Acid inhibits the reaction [9,10-Dimethyl-1,2-benzanthracene results in decreased expression of CDKN1A protein] (PMID 25478867)
- [Plant Extracts co-treated with Glucaric Acid] inhibits the reaction [9,10-Dimethyl-1,2-benzanthracene results in increased expression of CDKN1A mRNA] (PMID 20103723)
- Glucaric Acid inhibits the reaction [9,10-Dimethyl-1,2-benzanthracene results in decreased expression of CDKN2A mRNA] (PMID 24792773)
- Glucaric Acid inhibits the reaction [9,10-Dimethyl-1,2-benzanthracene results in decreased expression of CDKN2A protein] (PMID 24792773)
- Glucaric Acid inhibits the reaction [9,10-Dimethyl-1,2-benzanthracene results in increased methylation of CDKN2A promoter] (PMID 24792773)
- [Glucaric Acid co-treated with Plant Extracts] inhibits the reaction [9,10-Dimethyl-1,2-benzanthracene results in increased expression of CYP1B1 mRNA] (PMID 20103723)
- [Glucaric Acid co-treated with Resveratrol] inhibits the reaction [9,10-Dimethyl-1,2-benzanthracene results in increased expression of CYP1B1 mRNA] (PMID 20103723)
- Glucaric Acid affects the reaction [9,10-Dimethyl-1,2-benzanthracene results in increased expression of DICER1 mRNA] (PMID 24792773)
- Glucaric Acid affects the reaction [9,10-Dimethyl-1,2-benzanthracene results in increased expression of DICER1 protein] (PMID 24792773)
- Glucaric Acid affects the reaction [9,10-Dimethyl-1,2-benzanthracene results in increased expression of DNMT1 mRNA] (PMID 24792773)
- Glucaric Acid affects the reaction [9,10-Dimethyl-1,2-benzanthracene results in increased expression of DNMT1 protein] (PMID 24792773)
- [Glucaric Acid co-treated with Plant Extracts] inhibits the reaction [9,10-Dimethyl-1,2-benzanthracene results in increased expression of FOS mRNA] (PMID 20103723)
- [Glucaric Acid co-treated with Resveratrol] inhibits the reaction [9,10-Dimethyl-1,2-benzanthracene results in increased expression of FOS mRNA] (PMID 20103723)
- Glucaric Acid affects the reaction [9,10-Dimethyl-1,2-benzanthracene results in increased expression of HDAC1 mRNA] (PMID 24792773)
- Glucaric Acid affects the reaction [9,10-Dimethyl-1,2-benzanthracene results in increased expression of HDAC1 protein] (PMID 24792773)
- [Glucaric Acid co-treated with Plant Extracts] inhibits the reaction [9,10-Dimethyl-1,2-benzanthracene results in increased mutagenesis of HRAS gene] (PMID 20103723)
- [Glucaric Acid co-treated with Resveratrol] inhibits the reaction [9,10-Dimethyl-1,2-benzanthracene results in increased mutagenesis of HRAS gene] (PMID 20103723)
- [Glucaric Acid co-treated with Resveratrol] inhibits the reaction [[Tetradecanoylphorbol Acetate co-treated with 9,10-Dimethyl-1,2-benzanthracene] results in increased expression of IL6 mRNA] (PMID 23835587)
- [Glucaric Acid co-treated with Ursolic Acid] inhibits the reaction [[Tetradecanoylphorbol Acetate co-treated with 9,10-Dimethyl-1,2-benzanthracene] results in increased expression of IL6 mRNA] (PMID 23835587)
- Glucaric Acid inhibits the reaction [[Tetradecanoylphorbol Acetate co-treated with 9,10-Dimethyl-1,2-benzanthracene] results in increased expression of IL6 mRNA] (PMID 23835587)
- [Glucaric Acid co-treated with Resveratrol] inhibits the reaction [[Tetradecanoylphorbol Acetate co-treated with 9,10-Dimethyl-1,2-benzanthracene] results in increased expression of JUN protein] (PMID 23835587)
- [Glucaric Acid co-treated with Ursolic Acid] inhibits the reaction [[Tetradecanoylphorbol Acetate co-treated with 9,10-Dimethyl-1,2-benzanthracene] results in increased expression of JUN protein] (PMID 23835587)
- Glucaric Acid inhibits the reaction [[Tetradecanoylphorbol Acetate co-treated with 9,10-Dimethyl-1,2-benzanthracene] results in increased expression of JUN protein] (PMID 23835587)
- Glucaric Acid inhibits the reaction [9,10-Dimethyl-1,2-benzanthracene affects the expression of MIR203 mRNA] (PMID 24792773)
- Glucaric Acid inhibits the reaction [9,10-Dimethyl-1,2-benzanthracene results in increased methylation of MIR203 promoter] (PMID 24792773)
- Glucaric Acid affects the reaction [9,10-Dimethyl-1,2-benzanthracene results in increased expression of MYC mRNA] (PMID 24792773)
- Glucaric Acid inhibits the reaction [9,10-Dimethyl-1,2-benzanthracene results in increased expression of MYC protein] (PMID 24792773)
- [Ursolic Acid co-treated with Glucaric Acid] inhibits the reaction [[Tetradecanoylphorbol Acetate co-treated with 9,10-Dimethyl-1,2-benzanthracene] results in increased expression of NFKB1 protein] (PMID 23835587)
- [Glucaric Acid co-treated with Plant Extracts] inhibits the reaction [9,10-Dimethyl-1,2-benzanthracene results in increased expression of PCNA mRNA] (PMID 20103723)
- Glucaric Acid inhibits the reaction [[Tetradecanoylphorbol Acetate co-treated with 9,10-Dimethyl-1,2-benzanthracene] results in increased expression of PTGS2 mRNA] (PMID 23835587)
- [Resveratrol co-treated with Glucaric Acid] inhibits the reaction [[Tetradecanoylphorbol Acetate co-treated with 9,10-Dimethyl-1,2-benzanthracene] results in increased expression of PTGS2 mRNA] (PMID 23835587)
- [Ursolic Acid co-treated with Glucaric Acid] inhibits the reaction [[Tetradecanoylphorbol Acetate co-treated with 9,10-Dimethyl-1,2-benzanthracene] results in increased expression of PTGS2 mRNA] (PMID 23835587)
- [Butyric Acid co-treated with Niacinamide co-treated with Glucaric Acid] inhibits the reaction [9,10-Dimethyl-1,2-benzanthracene results in increased expression of TRP53 mRNA alternative form] (PMID 25478867)
- [Butyric Acid co-treated with Niacinamide co-treated with Glucaric Acid] inhibits the reaction [9,10-Dimethyl-1,2-benzanthracene results in increased expression of TRP53 protein] (PMID 25478867)
- Glucaric Acid inhibits the reaction [9,10-Dimethyl-1,2-benzanthracene results in increased expression of TRP53 mRNA alternative form] (PMID 25478867)
- Glucaric Acid inhibits the reaction [9,10-Dimethyl-1,2-benzanthracene results in increased expression of TRP53 protein] (PMID 25478867)

Effects on cell and tissue processes:
- [Glucaric Acid co-treated with Resveratrol] inhibits the reaction [[Tetradecanoylphorbol Acetate co-treated with 9,10-Dimethyl-1,2-benzanthracene] affects inflammatory response], in Skin (PMID 23835587)
- [Glucaric Acid co-treated with Ursolic Acid] inhibits the reaction [[Tetradecanoylphorbol Acetate co-treated with 9,10-Dimethyl-1,2-benzanthracene] affects inflammatory response], in Skin (PMID 23835587)
- Glucaric Acid inhibits the reaction [[Tetradecanoylphorbol Acetate co-treated with 9,10-Dimethyl-1,2-benzanthracene] affects inflammatory response], in Skin (PMID 23835587)
- [2-chloroethyl ethyl sulfide affects metabolic process] which results in increased abundance of Glucaric Acid, in Plasma (PMID 34534560)
- [Resveratrol co-treated with Glucaric Acid] inhibits the reaction [[Tetradecanoylphorbol Acetate co-treated with 9,10-Dimethyl-1,2-benzanthracene] affects positive regulation of cell population proliferation], in Epidermis, Keratinocytes (PMID 23835587)
- [Ursolic Acid co-treated with Glucaric Acid] inhibits the reaction [[Tetradecanoylphorbol Acetate co-treated with 9,10-Dimethyl-1,2-benzanthracene] affects positive regulation of cell population proliferation], in Epidermis, Keratinocytes (PMID 23835587)
- [Butyric Acid co-treated with Niacinamide co-treated with Glucaric Acid] inhibits the reaction [9,10-Dimethyl-1,2-benzanthracene results in decreased positive regulation of intrinsic apoptotic signaling pathway], in Skin (PMID 25478867)
- Glucaric Acid inhibits the reaction [9,10-Dimethyl-1,2-benzanthracene results in decreased positive regulation of intrinsic apoptotic signaling pathway], in Skin (PMID 25478867)
- [Butyric Acid co-treated with Niacinamide co-treated with Glucaric Acid] inhibits the reaction [9,10-Dimethyl-1,2-benzanthracene results in decreased positive regulation of release of cytochrome c from mitochondria], in Skin (PMID 25478867)
- Glucaric Acid inhibits the reaction [9,10-Dimethyl-1,2-benzanthracene results in decreased positive regulation of release of cytochrome c from mitochondria], in Skin (PMID 25478867)
